microRNA: hsa-miR-4653-5p
Species: Homo sapiens
Database: miRTarBase
Content: experimentally tested microRNA to target interactions; genes are those of the organism named

Weak evidence from HITS-CLIP, PMID 19536157 (6):
ANKRD18A PAQR7 PDIA3 PSG4 ULK2 VMA12

Weak evidence from HITS-CLIP, PMID 23313552 (6):
- SKIL (SKI like proto-oncogene)
- ATXN7L3B (ataxin 7 like 3B)
- RREB1 (ras responsive element binding protein 1)
- ZNF185 (zinc finger protein 185 with LIM domain)
- ZNF544 (zinc finger protein 544)
- IRS2 (insulin receptor substrate 2)

Weak evidence from HITS-CLIP, PMID 23824327 (26):
ADPRH, AGO2, BAZ2A, BCAT1, DCTN3, DEPTOR, GMPS, IFI44L, IL17REL, LILRB2, MRPS17, NHERF2, NME6, P2RX7, PLEKHA6, PPP1R16B, PRMT8, RAB8A, SH3TC2, SLAMF1, SLFN5, SPATS2, TAF8, TLX1, ZNF175,
ZNF512B

Weak evidence from HITS-CLIP, PMID 24906430 (2):
CD300E ERBB2

Weak evidence from PAR-CLIP, PMID 20371350 (10):
ZNF487, TRIB1, ZNF415, ZNF708, NUFIP2, ZBTB18, ZNF286A, ZFP1, ZNF616, PAGR1

Weak evidence from PAR-CLIP, PMID 21572407 (5):
- APIP (APAF1 interacting protein)
- HOXB3 (homeobox B3)
- MXD1 (MAX dimerization protein 1)
- PRKAB2 (protein kinase AMP-activated non-catalytic subunit beta 2)
- ZNF264 (zinc finger protein 264)

Weak evidence from PAR-CLIP, PMID 22012620 (4):
PKP1, STK4, TARS1, ZNF675

Weak evidence from PAR-CLIP, PMID 22100165 (5):
- ARL10 (ARF like GTPase 10)
- CLVS2 (clavesin 2)
- SIX1 (SIX homeobox 1)
- HLA-DOA (major histocompatibility complex, class II, DO alpha)
- MMP15 (matrix metallopeptidase 15)

Weak evidence from PAR-CLIP, PMID 22291592 (1):
- SLC35B2 (solute carrier family 35 member B2)

Weak evidence from PAR-CLIP, PMID 23446348 (10):
A1CF, ACSL6, ACTN4, DDX3X, FOXN2, GADL1, H3C6, KLHL15, MFN2, ZFP69B

Weak evidence from PAR-CLIP, PMID 23592263 (2):
- BTG2 (BTG anti-proliferation factor 2)
- C1QTNF6 (C1q and TNF related 6)

Weak evidence from PAR-CLIP, PMID 26701625 (6):
- GLIS2 (GLIS family zinc finger 2)
- LINC01556 (long independently transcribed non-coding RNA 1556)
- MAFG (MAF bZIP transcription factor G)
- SPECC1L (sperm antigen with calponin homology and coiled-coil domains 1 like)
- TOMM40L (translocase of outer mitochondrial membrane 40 like)
- TRAPPC10 (trafficking protein particle complex subunit 10)

Weak evidence from PAR-CLIP, PMID 27292025 (4):
- GLMP (glycosylated lysosomal membrane protein)
- NDUFB11 (NADH:ubiquinone oxidoreductase subunit B11)
- CEP57 (centrosomal protein 57)
- TACC2 (transforming acidic coiled-coil containing protein 2)
